ferric hydroxamate/heme transport system ATP-binding protein
KEGG ortholog K25290
Symbol: fhuA, ftsA, siuA
EC: 7.2.2.16

[Functional classification]
  KEGG Orthology (KO) > Brite Hierarchies > Protein families: signaling and cellular processes > Transporters
  Enzymes > 7. Translocases > 7.2  Catalysing the translocation of inorganic cations > 7.2.2  Linked to the hydrolysis of a nucleoside triphosphate > 7.2.2.16  ABC-type ferric hydroxamate transporter
  Transporters > ABC transporters, prokaryotic type > Metallic cation, iron-siderophore and vitamin B12 transporters > Ferric hydroxamate/heme transporter

[Genes in model organisms]
  Bacillus subtilis subsp. subtilis 168: fhuC

[Cross-references]
  COG: COG1120
  GO: 0015625
  TC: 3.A.1.14.7 3.A.1.14.14

[References]
  Vines ED et al. Demonstration of the functional role of conserved Glu-Arg residues in the Staphylococcus aureus ferrichrome transporter. Biometals 27:143-53 (2014) doi:10.1007/s10534-013-9695-2
  Hanks TS et al. ABC transporter FtsABCD of Streptococcus pyogenes mediates uptake of ferric ferrichrome. BMC Microbiol 5:62 (2005) doi:10.1186/1471-2180-5-62
  Wang J et al. A novel iron transporter in Streptococcus iniae. J Fish Dis 36:1007-15 (2013) doi:10.1111/j.1365-2761.2012.01439.x
